L-arginine degradation via ADI pathway in Enterococcus faecalis (strain ATCC 700802 / V583)

Class: Amino-acid degradation

Sub-pathway: carbamoyl phosphate from L-arginine
Step 1 of 2: Arginine deiminase, gene arcA (EF_0104), UniProt Q93K67, EC 3.5.3.6
  L-arginine + H2O = L-citrulline + NH4(+) [RHEA:19597]
  Location: Cytoplasm
  Evidence for the pathway: by sequence model
Step 2 of 2: Ornithine carbamoyltransferase, catabolic, gene arcB (EF_0105), UniProt Q839Q5, EC 2.1.3.3
  carbamoyl phosphate + L-ornithine = L-citrulline + phosphate + H(+) [RHEA:19513]
  Location: Cytoplasm
  Function: Reversibly catalyzes the transfer of the carbamoyl group from carbamoyl phosphate (CP) to the N(epsilon) atom of ornithine (ORN) to produce L-citrulline.
